A mathematical model (Encephalitozoon cuniculi)

252. R00004: Diphosphate [cytosol] + H2O [cytosol] <=> 2 Orthophosphate [cytosol] + 2 H+ [cytosol]
   rate = dummy
   with dummy = 1 time
   KEGG R00004
253. R02331: dUDP [cytosol] + ATP [cytosol] <=> dUTP [cytosol] + ADP [cytosol]
   rate = dummy
   with dummy = 1 time
   KEGG R02331
254. R03249: 5-Amino-2-oxopentanoic acid [cytosol] + 2 H+ [cytosol] <=> 1-Pyrroline-2-carboxylate [cytosol] + H2O [cytosol]
   rate = dummy
   with dummy = 1 time
   KEGG R03249
255. R02335: UDP-N-acetyl-D-glucosamine [cytosol] + 2 A00001 [cytosol] <=> Chitin [cytosol] + UDP [cytosol]
   rate = dummy
   with dummy = 1 time
   KEGG R02335
256. R00615: Thiamin diphosphate [cytosol] + H2O [cytosol] <=> Thiamin monophosphate [cytosol] + Orthophosphate [cytosol] + 2 H+ [cytosol]
   rate = dummy
   with dummy = 1 time
   KEGG R00615
257. R02480: Cytochrome c [cytosol] <=> Apocytochrome c [cytosol] + Heme [cytosol]
   rate = dummy
   with dummy = 1 time
   KEGG R02480
258. R01140: D-Fructose [cytosol] + dATP [cytosol] <=> D-Fructose 6-phosphate [cytosol] + dADP [cytosol]
   rate = dummy
   with dummy = 1 time
   KEGG R01140
259. R00945: Glycine [cytosol] + 5,10-Methylenetetrahydrofolate [cytosol] + H2O [cytosol] <=> Tetrahydrofolate [cytosol] + 3 H+ [cytosol] + L-Serine [cytosol]
   rate = dummy
   with dummy = 1 time
   KEGG R00945
260. R08180: 4Z,7Z,10Z,13Z,16Z,19Z)-Docosahexaenoyl-CoA [cytosol] + H2O [cytosol] <=> CoA [cytosol] + 4Z,7Z,10Z,13Z,16Z,19Z)-Docosahexaenoic acid [cytosol] + 2 H+ [cytosol]
   rate = dummy
   with dummy = 1 time
   KEGG R08180
261. R00940: 2 NADP+ [cytosol] + Tetrahydrofolate [cytosol] <=> 2 NADPH [cytosol] + Folate [cytosol]
   rate = dummy
   with dummy = 1 time
   KEGG R00940
262. R01799: CTP [cytosol] + Phosphatidate [cytosol] <=> Diphosphate [cytosol] + CDP-diacylglycerol [cytosol]
   rate = dummy
   with dummy = 1 time
   KEGG R01799
263. R01795: L-Phenylalanine [cytosol] + 2 H+ [cytosol] + Oxygen [cytosol] + Tetrahydrobiopterin [cytosol] <=> L-Tyrosine [cytosol] + Dihydrobiopterin [cytosol] + H2O [cytosol]
   rate = dummy
   with dummy = 1 time
   KEGG R01795
264. R00220: L-Serine [cytosol] + 3 H+ [cytosol] <=> NH3 [cytosol] + Pyruvate [cytosol]
   rate = dummy
   with dummy = 1 time
   KEGG R00220
265. R03445: 4-(2-Aminophenyl)-2,4-dioxobutanoate [cytosol] + 2 H+ [cytosol] <=> 4-Hydroxy-2-quinolinecarboxylic acid [cytosol] + H2O [cytosol]
   rate = dummy
   with dummy = 1 time
   KEGG R03445
266. R04248: H2O2 [cytosol] + 2-Aminoethylphosphonate [cytosol] <=> Ethanolamine [cytosol] + Orthophosphate [cytosol]
   rate = dummy
   with dummy = 1 time
   KEGG R04248
267. R03443: Orthophosphate [cytosol] + NADP+ [cytosol] + N-Acetyl-L-glutamate 5-semialdehyde [cytosol] <=> H+ [cytosol] + NADPH [cytosol] + N-Acetyl-L-glutamate 5-phosphate [cytosol]
   rate = dummy
   with dummy = 1 time
   KEGG R03443
268. R04247: CTP [cytosol] + 2-Aminoethylphosphonate [cytosol] <=> Diphosphate [cytosol] + CMP-2-aminoethylphosphonate [cytosol]
   rate = dummy
   with dummy = 1 time
   KEGG R04247
269. R03822: Glutathionylspermidine [cytosol] + ATP [cytosol] + Glutathione [cytosol] <=> Orthophosphate [cytosol] + ADP [cytosol] + Trypanothione [cytosol]
   rate = dummy
   with dummy = 1 time
   KEGG R03822
270. R03236: D-Tagatose 6-phosphate [cytosol] + ATP [cytosol] <=> D-Tagatose 1,6-bisphosphate [cytosol] + ADP [cytosol]
   rate = dummy
   with dummy = 1 time
   KEGG R03236
271. R03237: D-Tagatose 6-phosphate [cytosol] + CTP [cytosol] <=> D-Tagatose 1,6-bisphosphate [cytosol] + CDP [cytosol]
   rate = dummy
   with dummy = 1 time
   KEGG R03237
272. R04293: Pyridine-2,3-dicarboxylate [cytosol] + H2O [cytosol] <=> 2-Amino-3-carboxymuconate semialdehyde [cytosol] + H+ [cytosol]
   rate = dummy
   with dummy = 1 time
   KEGG R04293
273. R03238: D-Tagatose 6-phosphate [cytosol] + UTP [cytosol] <=> D-Tagatose 1,6-bisphosphate [cytosol] + UDP [cytosol]
   rate = dummy
   with dummy = 1 time
   KEGG R03238
274. R03239: D-Tagatose 6-phosphate [cytosol] + ITP [cytosol] <=> IDP [cytosol] + D-Tagatose 1,6-bisphosphate [cytosol]
   rate = dummy
   with dummy = 1 time
   KEGG R03239
275. R04866: S-Adenosyl-L-methionine [cytosol] + Protein N6-methyl-L-lysine [cytosol] <=> Protein N6,N6-dimethyl-L-lysine [cytosol] + S-Adenosyl-L-homocysteine [cytosol]
   rate = dummy
   with dummy = 1 time
   KEGG R04866
276. R08621: 3-(2'-Methylthio)ethylmalic acid [cytosol] <=> CO2 [cytosol] + 2-Oxo-5-methylthiopentanoic acid [cytosol]
   rate = dummy
   with dummy = 1 time
   KEGG R08621
277. R08622: L-Amino acid [cytosol] + 2-Oxo-5-methylthiopentanoic acid [cytosol] <=> Homomethionine [cytosol] + 2-Oxo acid [cytosol]
   rate = dummy
   with dummy = 1 time
   KEGG R08622
278. R04861: 3-Sulfinylpyruvate [cytosol] + H2O [cytosol] <=> Sulfite [cytosol] + Pyruvate [cytosol] + 2 H+ [cytosol]
   rate = dummy
   with dummy = 1 time
   KEGG R04861
279. R01248: L-Proline [cytosol] + NAD+ [cytosol] + H+ [cytosol] <=> NADH [cytosol] + S)-1-Pyrroline-5-carboxylate [cytosol]
   rate = dummy
   with dummy = 1 time
   KEGG R01248
280. R01567: Thymidine [cytosol] + ATP [cytosol] <=> dTMP [cytosol] + ADP [cytosol]
   rate = dummy
   with dummy = 1 time
   KEGG R01567
281. R01651: CoA [cytosol] + NAD+ [cytosol] + 4-Methyl-2-oxopentanoate [cytosol] <=> CO2 [cytosol] + NADH [cytosol] + 3-Methylbutanoyl-CoA [cytosol]
   rate = dummy
   with dummy = 1 time
   KEGG R01651
282. R02649: ATP [cytosol] + N-Acetyl-L-glutamate [cytosol] <=> N-Acetyl-L-glutamate 5-phosphate [cytosol] + ADP [cytosol]
   rate = dummy
   with dummy = 1 time
   KEGG R02649
283. R01246: L-Proline [cytosol] + NAD+ [cytosol] <=> 1-Pyrroline-2-carboxylate [cytosol] + NADH [cytosol]
   rate = dummy
   with dummy = 1 time
   KEGG R01246
284. R01843: ATP [cytosol] + Sedoheptulose 7-phosphate [cytosol] <=> Sedoheptulose 1,7-bisphosphate [cytosol] + ADP [cytosol]
   rate = dummy
   with dummy = 1 time
   KEGG R01843
285. R02319: Nucleoside triphosphate [cytosol] + H2O [cytosol] <=> NDP [cytosol] + Orthophosphate [cytosol] + 2 H+ [cytosol]
   rate = dummy
   with dummy = 1 time
   KEGG R02319
286. R02763: CO2 [cytosol] + 2-Hydroxymuconate semialdehyde [cytosol] + H+ [cytosol] <=> 3-Carboxy-2-hydroxymuconate semialdehyde [cytosol]
   rate = dummy
   with dummy = 1 time
   KEGG R02763
287. R00867: ATP [cytosol] + D-Fructose [cytosol] <=> ADP [cytosol] + beta-D-Fructose 6-phosphate [cytosol]
   rate = dummy
   with dummy = 1 time
   KEGG R00867
288. R00864: Sulfur [cytosol] + Sulfite [cytosol] <=> Thiosulfate [cytosol]
   rate = dummy
   with dummy = 1 time
   KEGG R00864
289. R08750: Isopentenyl diphosphate [cytosol] + di-trans,poly-cis-Hexaprenyl diphosphate [cytosol] <=> di-trans,poly-cis-Heptaprenyl diphosphate [cytosol] + Diphosphate [cytosol]
   rate = dummy
   with dummy = 1 time
   KEGG R08750
290. R08751: di-trans,poly-cis-Heptaprenyl diphosphate [cytosol] + Isopentenyl diphosphate [cytosol] <=> Diphosphate [cytosol] + di-trans,poly-cis-Octaprenyl diphosphate [cytosol]
   rate = dummy
   with dummy = 1 time
   KEGG R08751
291. R08752: di-trans,poly-cis-Octaprenyl diphosphate [cytosol] + Isopentenyl diphosphate [cytosol] <=> Diphosphate [cytosol] + di-trans,poly-cis-Nonaprenyl diphosphate [cytosol]
   rate = dummy
   with dummy = 1 time
   KEGG R08752
292. R08753: Isopentenyl diphosphate [cytosol] + di-trans,poly-cis-Nonaprenyl diphosphate [cytosol] <=> Diphosphate [cytosol] + di-trans,poly-cis-Decaprenyl diphosphate [cytosol]
   rate = dummy
   with dummy = 1 time
   KEGG R08753
293. R08244: 6-Thioxanthine 5'-monophosphate [cytosol] + ATP [cytosol] + H2O [cytosol] + L-Glutamine [cytosol] <=> 6-Thioguanosine monophosphate [cytosol] + Diphosphate [cytosol] + AMP [cytosol] + L-Glutamate [cytosol] + 2 H+ [cytosol]
   rate = dummy
   with dummy = 1 time
   KEGG R08244
294. R08243: 6-Mercaptopurine ribonucleoside triphosphate [cytosol] + H2O [cytosol] <=> 6-Thioinosine-5'-monophosphate [cytosol] + Diphosphate [cytosol] + 2 H+ [cytosol]
   rate = dummy
   with dummy = 1 time
   KEGG R08243
295. R08240: NAD+ [cytosol] + H2O [cytosol] + 6-Thioinosine-5'-monophosphate [cytosol] <=> 6-Thioxanthine 5'-monophosphate [cytosol] + 2 H+ [cytosol] + NADH [cytosol]
   rate = dummy
   with dummy = 1 time
   KEGG R08240
296. R06614: 3-Cyano-L-alanine [cytosol] <=> CO2 [cytosol] + beta-Aminopropionitrile [cytosol]
   rate = dummy
   with dummy = 1 time
   KEGG R06614
297. R03050: Thiamin diphosphate [cytosol] + 2-Acetolactate [cytosol] <=> 2-(alpha-Hydroxyethyl)thiamine diphosphate [cytosol] + Pyruvate [cytosol]
   rate = dummy
   with dummy = 1 time
   KEGG R03050
298. R03051: NADPH [cytosol] + 2-Acetolactate [cytosol] <=> NADP+ [cytosol] + 2,3-Dihydroxy-3-methylbutanoate [cytosol]
   rate = dummy
   with dummy = 1 time
   KEGG R03051
299. R03059: Glutathione [cytosol] + Leukotriene A4 [cytosol] <=> Leukotriene C4 [cytosol]
   rate = dummy
   with dummy = 1 time
   KEGG R03059
300. R00400: Oxaloacetate [cytosol] + L-Alanine [cytosol] <=> L-Aspartate [cytosol] + Pyruvate [cytosol]
   rate = dummy
   with dummy = 1 time
   KEGG R00400
301. R08233: 5-Fluorodeoxyuridine [cytosol] + ATP [cytosol] <=> 5-Fluorodeoxyuridine monophosphate [cytosol] + ADP [cytosol]
   rate = dummy
   with dummy = 1 time
   KEGG R08233
302. R08983: 3 p-Coumaroyl-CoA [cytosol] + Spermidine [cytosol] <=> 3 CoA [cytosol] + N1,N5,N10-Tricoumaroyl spermidine [cytosol]
   rate = dummy
   with dummy = 1 time
   KEGG R08983
303. R01830: D-Glyceraldehyde 3-phosphate [cytosol] + beta-D-Fructose 6-phosphate [cytosol] <=> D-Xylulose 5-phosphate [cytosol] + D-Erythrose 4-phosphate [cytosol]
   rate = dummy
   with dummy = 1 time
   KEGG R01830
304. R08234: Azathioprine [cytosol] <=> 1-Methyl-4-nitroimidazole [cytosol] + 6-Mercaptopurine [cytosol]
   rate = dummy
   with dummy = 1 time
   KEGG R08234
305. R04446: 1-Pyrroline-4-hydroxy-2-carboxylate [cytosol] + H2O [cytosol] <=> 2-Oxo-4-hydroxy-5-aminovalerate [cytosol] + 2 H+ [cytosol]
   rate = dummy
   with dummy = 1 time
   KEGG R04446
306. R08657: Ubiquinone [cytosol] + sn-Glycerol 3-phosphate [cytosol] <=> Glycerone phosphate [cytosol] + Ubiquinol [cytosol]
   rate = dummy
   with dummy = 1 time
   KEGG R08657
307. R08801: 1-(4-Hydroxyphenyl)-1-decene-3,5-dione [cytosol] + H2O [cytosol] <=> 1-(3,4-Dihydroxyphenyl)-1-decene-3,5-dione [cytosol] + 2 H+ [cytosol]
   rate = dummy
   with dummy = 1 time
   KEGG R08801
308. R08803: S-Adenosyl-L-methionine [cytosol] + 1-(3,4-Dihydroxyphenyl)-1-decene-3,5-dione [cytosol] <=> S-Adenosyl-L-homocysteine [cytosol] + 1-Dehydro-[6]-gingerdione [cytosol]
   rate = dummy
   with dummy = 1 time
   KEGG R08803
309. R02473: ATP [cytosol] + R)-Pantoate [cytosol] + beta-Alanine [cytosol] <=> Diphosphate [cytosol] + AMP [cytosol] + Pantothenate [cytosol]
   rate = dummy
   with dummy = 1 time
   KEGG R02473
310. R01015: D-Glyceraldehyde 3-phosphate [cytosol] <=> Glycerone phosphate [cytosol] + H+ [cytosol]
   rate = dummy
   with dummy = 1 time
   KEGG R01015
311. R07695: Carbonic acid [cytosol] + 2 2,3-Dihydroxynaphthalene [cytosol] + 2 H2O [cytosol] <=> 3 Salicylate [cytosol] + 4 H+ [cytosol]
   rate = dummy
   with dummy = 1 time
   KEGG R07695
312. R00659: Pyruvate [cytosol] + UTP [cytosol] <=> UDP [cytosol] + Phosphoenolpyruvate [cytosol]
   rate = dummy
   with dummy = 1 time
   KEGG R00659
313. R02474: Pantothenate [cytosol] + H2O [cytosol] <=> beta-Alanine [cytosol] + R)-Pantoate [cytosol] + 2 H+ [cytosol]
   rate = dummy
   with dummy = 1 time
   KEGG R02474
314. R00652: L-Methionine [cytosol] + Glyoxylate [cytosol] <=> Glycine [cytosol] + 4-Methylthio-2-oxobutanoic acid [cytosol]
   rate = dummy
   with dummy = 1 time
   KEGG R00652
315. R00654: H+ [cytosol] + L-Methionine [cytosol] + H2O [cytosol] <=> Methanethiol [cytosol] + NH3 [cytosol] + 2-Oxobutanoate [cytosol]
   rate = dummy
   with dummy = 1 time
   KEGG R00654
316. R01061: Orthophosphate [cytosol] + NAD+ [cytosol] + D-Glyceraldehyde 3-phosphate [cytosol] <=> H+ [cytosol] + NADH [cytosol] + 3-Phospho-D-glyceroyl phosphate [cytosol]
   rate = dummy
   with dummy = 1 time
   KEGG R01061
317. R01063: Orthophosphate [cytosol] + NADP+ [cytosol] + D-Glyceraldehyde 3-phosphate [cytosol] <=> H+ [cytosol] + NADPH [cytosol] + 3-Phospho-D-glyceroyl phosphate [cytosol]
   rate = dummy
   with dummy = 1 time
   KEGG R01063
318. R01067: D-Fructose 6-phosphate [cytosol] + D-Glyceraldehyde 3-phosphate [cytosol] <=> D-Xylulose 5-phosphate [cytosol] + D-Erythrose 4-phosphate [cytosol]
   rate = dummy
   with dummy = 1 time
   KEGG R01067
319. R01069: D-Tagatose 1,6-bisphosphate [cytosol] + H+ [cytosol] <=> Glycerone phosphate [cytosol] + D-Glyceraldehyde 3-phosphate [cytosol]
   rate = dummy
   with dummy = 1 time
   KEGG R01069
320. R01068: D-Fructose 1,6-bisphosphate [cytosol] + H+ [cytosol] <=> Glycerone phosphate [cytosol] + D-Glyceraldehyde 3-phosphate [cytosol]
   rate = dummy
   with dummy = 1 time
   KEGG R01068
321. R01699: Enzyme N6-(lipoyl)lysine [cytosol] + Pyruvate [cytosol] <=> CO2 [cytosol] + Dihydrolipoyllysine-residue acetyltransferase] [cytosol]
   rate = dummy
   with dummy = 1 time
   KEGG R01699
322. R04282: 4-Imidazolone-5-propanoate [cytosol] + H2O [cytosol] <=> Formylisoglutamine [cytosol] + H+ [cytosol]
   rate = dummy
   with dummy = 1 time
   KEGG R04282
323. R04044: 8 H+ [cytosol] + Oxygen [cytosol] + Tetrahydrobiopterin [cytosol] + Carbonic acid [cytosol] + 1-Alkyl-sn-glycerol [cytosol] <=> Dihydrobiopterin [cytosol] + 4 H2O [cytosol] + 1-Hydroxyalkyl-sn-glycerol [cytosol]
   rate = dummy
   with dummy = 1 time
   KEGG R04044
324. R04361: 1-Alkyl-sn-glycero-3-phosphate [cytosol] + Acyl-CoA [cytosol] <=> CoA [cytosol] + 2-Acyl-1-alkyl-sn-glycero-3-phosphate [cytosol]
   rate = dummy
   with dummy = 1 time
   KEGG R04361
325. R04928: Adenylylselenate [cytosol] + ATP [cytosol] <=> 3'-Phosphoadenylylselenate [cytosol] + ADP [cytosol]
   rate = dummy
   with dummy = 1 time
   KEGG R04928
326. R01665: dCMP [cytosol] + ATP [cytosol] <=> dCDP [cytosol] + ADP [cytosol]
   rate = dummy
   with dummy = 1 time
   KEGG R01665
327. R01662: 3-Phospho-D-glyceroyl phosphate [cytosol] <=> 2,3-Bisphospho-D-glycerate [cytosol]
   rate = dummy
   with dummy = 1 time
   KEGG R01662
328. R03270: 2-(alpha-Hydroxyethyl)thiamine diphosphate [cytosol] + Enzyme N6-(lipoyl)lysine [cytosol] <=> Thiamin diphosphate [cytosol] + Dihydrolipoyllysine-residue acetyltransferase] [cytosol]
   rate = dummy
   with dummy = 1 time
   KEGG R03270
329. R01669: 5,10-Methylenetetrahydrofolate [cytosol] + H2O [cytosol] + dCMP [cytosol] <=> Tetrahydrofolate [cytosol] + 3 H+ [cytosol] + 5-Hydroxymethyldeoxycytidylate [cytosol]
   rate = dummy
   with dummy = 1 time
   KEGG R01669
330. R01526: ATP [cytosol] + D-Ribulose [cytosol] <=> ADP [cytosol] + D-Ribulose 5-phosphate [cytosol]
   rate = dummy
   with dummy = 1 time
   KEGG R01526
331. R01520: NAD+ [cytosol] + beta-D-Glucose [cytosol] <=> NADH [cytosol] + D-Glucono-1,5-lactone [cytosol]
   rate = dummy
   with dummy = 1 time
   KEGG R01520
332. R01521: NADP+ [cytosol] + beta-D-Glucose [cytosol] <=> NADPH [cytosol] + D-Glucono-1,5-lactone [cytosol]
   rate = dummy
   with dummy = 1 time
   KEGG R01521
333. R08468: S-Adenosyl-L-methionine [cytosol] + Peptide 2-[3-carboxy-3-(methylammonio)propyl]-L-histidine [cytosol] <=> S-Adenosyl-L-homocysteine [cytosol] + Peptide 2-[3-carboxy-3-(dimethylammonio)propyl]-L-histidine [cytosol]
   rate = dummy
   with dummy = 1 time
   KEGG R08468
334. R08469: S-Adenosyl-L-methionine [cytosol] + Peptide 2-[3-carboxy-3-(dimethylammonio)propyl]-L-histidine [cytosol] <=> Peptide diphthine [cytosol] + S-Adenosyl-L-homocysteine [cytosol]
   rate = dummy
   with dummy = 1 time
   KEGG R08469
335. R00835: NADP+ [cytosol] + D-Glucose 6-phosphate [cytosol] <=> D-Glucono-1,5-lactone 6-phosphate [cytosol] + NADPH [cytosol]
   rate = dummy
   with dummy = 1 time
   KEGG R00835
336. R00834: NADP+ [cytosol] + Sorbitol 6-phosphate [cytosol] <=> NADPH [cytosol] + D-Glucose 6-phosphate [cytosol]
   rate = dummy
   with dummy = 1 time
   KEGG R00834
337. R05845: Dialdehyde [cytosol] + 2 H+ [cytosol] <=> 4,21-Dehydrocorynantheine aldehyde [cytosol] + H2O [cytosol]
   rate = dummy
   with dummy = 1 time
   KEGG R05845
338. R05844: Strictosidine aglycone [cytosol] <=> Dialdehyde [cytosol]
   rate = dummy
   with dummy = 1 time
   KEGG R05844
339. R01281: L-Serine [cytosol] + Palmitoyl-CoA [cytosol] <=> CoA [cytosol] + CO2 [cytosol] + 3-Dehydrosphinganine [cytosol]
   rate = dummy
   with dummy = 1 time
   KEGG R01281
340. R01280: CoA [cytosol] + Hexadecanoic acid [cytosol] + ATP [cytosol] <=> Diphosphate [cytosol] + AMP [cytosol] + Palmitoyl-CoA [cytosol]
   rate = dummy
   with dummy = 1 time
   KEGG R01280
341. R02688: 1,2-Diacyl-sn-glycerol [cytosol] + H2O [cytosol] <=> 2-Acylglycerol [cytosol] + Fatty acid [cytosol] + 2 H+ [cytosol]
   rate = dummy
   with dummy = 1 time
   KEGG R02688
342. R00275: 2 O2.- [cytosol] <=> Oxygen [cytosol] + H2O2 [cytosol]
   rate = dummy
   with dummy = 1 time
   KEGG R00275
343. R02720: XTP [cytosol] + H2O [cytosol] <=> Xanthosine 5'-phosphate [cytosol] + Diphosphate [cytosol] + 2 H+ [cytosol]
   rate = dummy
   with dummy = 1 time
   KEGG R02720
344. R00578: ATP [cytosol] + H2O [cytosol] + L-Glutamine [cytosol] + L-Aspartate [cytosol] <=> L-Glutamate [cytosol] + Diphosphate [cytosol] + AMP [cytosol] + 2 H+ [cytosol] + L-Asparagine [cytosol]
   rate = dummy
   with dummy = 1 time
   KEGG R00578
345. R00270: 2-Oxoglutarate [cytosol] + NH3 [cytosol] <=> 4-Oxoglutaramate [cytosol] + H2O [cytosol] + H+ [cytosol]
   rate = dummy
   with dummy = 1 time
   KEGG R00270
346. R00570: ATP [cytosol] + CDP [cytosol] <=> CTP [cytosol] + ADP [cytosol]
   rate = dummy
   with dummy = 1 time
   KEGG R00570
347. R01110: Homocystine [cytosol] + 2 Glutathione [cytosol] <=> 2 Homocysteine [cytosol] + Glutathione disulfide [cytosol]
   rate = dummy
   with dummy = 1 time
   KEGG R01110
348. R00572: CTP [cytosol] + Pyruvate [cytosol] <=> CDP [cytosol] + Phosphoenolpyruvate [cytosol]
   rate = dummy
   with dummy = 1 time
   KEGG R00572
349. R00573: L-Glutamine [cytosol] + H2O [cytosol] + UTP [cytosol] + ATP [cytosol] <=> L-Glutamate [cytosol] + Orthophosphate [cytosol] + ADP [cytosol] + CTP [cytosol] + 2 H+ [cytosol]
   rate = dummy
   with dummy = 1 time
   KEGG R00573
350. R09805: L-Aspartate 4-semialdehyde [cytosol] + NAD+ [cytosol] + H2O [cytosol] <=> 3 H+ [cytosol] + NADH [cytosol] + L-Aspartate [cytosol]
   rate = dummy
   with dummy = 1 time
   KEGG R09805
351. R02099: Deoxyuridine [cytosol] + ATP [cytosol] <=> dUMP [cytosol] + ADP [cytosol]
   rate = dummy
   with dummy = 1 time
   KEGG R02099
352. R03530: dIDP [cytosol] + ATP [cytosol] <=> dITP [cytosol] + ADP [cytosol]
   rate = dummy
   with dummy = 1 time
   KEGG R03530
353. R02094: dTMP [cytosol] + ATP [cytosol] <=> dTDP [cytosol] + ADP [cytosol]
   rate = dummy
   with dummy = 1 time
   KEGG R02094
354. R08381: 11-cis-Retinol [cytosol] + Palmitoyl-CoA [cytosol] <=> CoA [cytosol] + 11-cis-Retinyl palmitate [cytosol]
   rate = dummy
   with dummy = 1 time
   KEGG R08381
355. R02090: dGMP [cytosol] + ATP [cytosol] <=> dGDP [cytosol] + ADP [cytosol]
   rate = dummy
   with dummy = 1 time
   KEGG R02090
356. R02093: ATP [cytosol] + dTDP [cytosol] <=> dTTP [cytosol] + ADP [cytosol]
   rate = dummy
   with dummy = 1 time
   KEGG R02093
357. R00904: 3-Aminopropanal [cytosol] + NAD+ [cytosol] + H2O [cytosol] <=> 2 H+ [cytosol] + NADH [cytosol] + beta-Alanine [cytosol]
   rate = dummy
   with dummy = 1 time
   KEGG R00904
358. R09371: S-Adenosyl-L-methionine [cytosol] + Selenide [cytosol] <=> Methaneselenol [cytosol] + S-Adenosyl-L-homocysteine [cytosol]
   rate = dummy
   with dummy = 1 time
   KEGG R09371
359. R02251: CoA [cytosol] + Triacylglycerol [cytosol] <=> 1,2-Diacyl-sn-glycerol [cytosol] + Acyl-CoA [cytosol]
   rate = dummy
   with dummy = 1 time
   KEGG R02251
360. R02250: Triacylglycerol [cytosol] + H2O [cytosol] <=> 1,2-Diacyl-sn-glycerol [cytosol] + Fatty acid [cytosol] + 2 H+ [cytosol]
   rate = dummy
   with dummy = 1 time
   KEGG R02250
361. R04747: Acetyl-CoA [cytosol] + Hexanoyl-CoA [cytosol] <=> CoA [cytosol] + 3-Oxooctanoyl-CoA [cytosol]
   rate = dummy
   with dummy = 1 time
   KEGG R04747
362. R08364: Trypanothione disulfide [cytosol] + 2'-Deoxyribonucleoside diphosphate [cytosol] + H2O [cytosol] <=> 2 H+ [cytosol] + Trypanothione [cytosol] + Ribonucleoside diphosphate [cytosol]
   rate = dummy
   with dummy = 1 time
   KEGG R08364
363. R04742: Acetyl-CoA [cytosol] + Decanoyl-CoA [cytosol] <=> CoA [cytosol] + 3-Oxododecanoyl-CoA [cytosol]
   rate = dummy
   with dummy = 1 time
   KEGG R04742
364. R08362: Trypanothione [cytosol] + 2 H+ [cytosol] + ROOH [cytosol] <=> Trypanothione disulfide [cytosol] + H2O [cytosol] + ROH [cytosol]
   rate = dummy
   with dummy = 1 time
   KEGG R08362
365. R05209: Diacylglycerol [cytosol] + H2O [cytosol] <=> Carboxylate [cytosol] + 1-Acylglycerol [cytosol] + 2 H+ [cytosol]
   rate = dummy
   with dummy = 1 time
   KEGG R05209
366. R01231: ATP [cytosol] + H2O [cytosol] + L-Glutamine [cytosol] + Xanthosine 5'-phosphate [cytosol] <=> L-Glutamate [cytosol] + Diphosphate [cytosol] + AMP [cytosol] + 2 H+ [cytosol] + GMP [cytosol]
   rate = dummy
   with dummy = 1 time
   KEGG R01231
367. R03658: tRNA(Lys) [cytosol] + ATP [cytosol] + L-Lysine [cytosol] <=> Diphosphate [cytosol] + AMP [cytosol] + L-Lysyl-tRNA [cytosol]
   rate = dummy
   with dummy = 1 time
   KEGG R03658
368. R03659: L-Methionine [cytosol] + ATP [cytosol] + tRNA(Met) [cytosol] <=> Diphosphate [cytosol] + AMP [cytosol] + L-Methionyl-tRNA [cytosol]
   rate = dummy
   with dummy = 1 time
   KEGG R03659
369. R00209: CoA [cytosol] + NAD+ [cytosol] + Pyruvate [cytosol] <=> Acetyl-CoA [cytosol] + NADH [cytosol] + CO2 [cytosol]
   rate = dummy
   with dummy = 1 time
   KEGG R00209
370. R03650: ATP [cytosol] + tRNA(Cys) [cytosol] + L-Cysteine [cytosol] <=> Diphosphate [cytosol] + AMP [cytosol] + L-Cysteinyl-tRNA(Cys) [cytosol]
   rate = dummy
   with dummy = 1 time
   KEGG R03650
371. R03652: tRNA(Gln) [cytosol] + ATP [cytosol] + L-Glutamine [cytosol] <=> Diphosphate [cytosol] + AMP [cytosol] + Glutaminyl-tRNA [cytosol]
   rate = dummy
   with dummy = 1 time
   KEGG R03652
372. R01978: CoA [cytosol] + 2 H+ [cytosol] + S)-3-Hydroxy-3-methylglutaryl-CoA [cytosol] <=> Acetyl-CoA [cytosol] + Acetoacetyl-CoA [cytosol] + H2O [cytosol]
   rate = dummy
   with dummy = 1 time
   KEGG R01978
373. R03654: tRNA(Gly) [cytosol] + Glycine [cytosol] + ATP [cytosol] <=> Diphosphate [cytosol] + AMP [cytosol] + Glycyl-tRNA(Gly) [cytosol]
   rate = dummy
   with dummy = 1 time
   KEGG R03654
374. R03655: tRNA(His) [cytosol] + L-Histidine [cytosol] + ATP [cytosol] <=> Diphosphate [cytosol] + AMP [cytosol] + L-Histidyl-tRNA(His) [cytosol]
   rate = dummy
   with dummy = 1 time
   KEGG R03655
375. R03656: tRNA(Ile) [cytosol] + L-Isoleucine [cytosol] + ATP [cytosol] <=> Diphosphate [cytosol] + AMP [cytosol] + L-Isoleucyl-tRNA(Ile) [cytosol]
   rate = dummy
   with dummy = 1 time
   KEGG R03656
376. R03657: tRNA(Leu) [cytosol] + ATP [cytosol] + L-Leucine [cytosol] <=> Diphosphate [cytosol] + AMP [cytosol] + L-Leucyl-tRNA [cytosol]
   rate = dummy
   with dummy = 1 time
   KEGG R03657
377. R00289: D-Glucose 1-phosphate [cytosol] + UTP [cytosol] <=> Diphosphate [cytosol] + UDP-glucose [cytosol]
   rate = dummy
   with dummy = 1 time
   KEGG R00289
378. R02024: Thioredoxin disulfide [cytosol] + H2O [cytosol] + dCDP [cytosol] <=> Thioredoxin [cytosol] + CDP [cytosol] + 2 H+ [cytosol]
   rate = dummy
   with dummy = 1 time
   KEGG R02024
379. R05329: eIF5A-precursor]-lysine [cytosol] + Spermidine [cytosol] <=> 1,3-Diaminopropane [cytosol] + eIF5A-precursor]-deoxyhypusine [cytosol]
   rate = dummy
   with dummy = 1 time
   KEGG R05329
380. R07891: Acetyl-CoA [cytosol] + OPC6-CoA [cytosol] <=> CoA [cytosol] + 3-Oxo-OPC8-CoA [cytosol]
   rate = dummy
   with dummy = 1 time
   KEGG R07891
381. R08512: Sulfuric monoester [cytosol] + Glutathione [cytosol] <=> R-S-Glutathione [cytosol] + Sulfate [cytosol]
   rate = dummy
   with dummy = 1 time
   KEGG R08512
382. R07895: Acetyl-CoA [cytosol] + OPC4-CoA [cytosol] <=> CoA [cytosol] + 3-Oxo-OPC6-CoA [cytosol]
   rate = dummy
   with dummy = 1 time
   KEGG R07895
383. R04480: CoA [cytosol] + Phosphatidylethanolamine [cytosol] <=> Acyl-CoA [cytosol] + 1-Acyl-sn-glycero-3-phosphoethanolamine [cytosol]
   rate = dummy
   with dummy = 1 time
   KEGG R04480
384. R04481: S-Adenosyl-L-methionine [cytosol] + Peptide 2-(3-carboxy-3-aminopropyl)-L-histidine [cytosol] <=> Peptide 2-[3-carboxy-3-(methylammonio)propyl]-L-histidine [cytosol] + S-Adenosyl-L-homocysteine [cytosol]
   rate = dummy
   with dummy = 1 time
   KEGG R04481
385. R07899: Acetyl-CoA [cytosol] + 7-Isojasmonic acid CoA [cytosol] <=> CoA [cytosol] + 3-Oxo-OPC4-CoA [cytosol]
   rate = dummy
   with dummy = 1 time
   KEGG R07899
386. R07328: Alcohol [cytosol] + 7 H+ [cytosol] + NADP+ [cytosol] + Carbonic acid [cytosol] <=> NADPH [cytosol] + Aldehyde [cytosol] + 3 H2O [cytosol]
   rate = dummy
   with dummy = 1 time
   KEGG R07328
387. R00089: ATP [cytosol] <=> 3',5'-Cyclic AMP [cytosol] + Diphosphate [cytosol]
   rate = dummy
   with dummy = 1 time
   KEGG R00089
388. R03991: Acetyl-CoA [cytosol] + Tetradecanoyl-CoA [cytosol] <=> CoA [cytosol] + 3-Oxopalmitoyl-CoA [cytosol]
   rate = dummy
   with dummy = 1 time
   KEGG R03991
389. R05331: 3-Methylbutanoyl-CoA [cytosol] + 3 Malonyl-CoA [cytosol] <=> 4 CoA [cytosol] + 3-Methyl-1-(2,4,6-trihydroxyphenyl)butan-1-one [cytosol] + 3 CO2 [cytosol]
   rate = dummy
   with dummy = 1 time
   KEGG R05331
390. R05332: Acetyl-CoA [cytosol] + alpha-D-Glucosamine 1-phosphate [cytosol] <=> CoA [cytosol] + N-Acetyl-alpha-D-glucosamine 1-phosphate [cytosol]
   rate = dummy
   with dummy = 1 time
   KEGG R05332
391. R00086: ATP [cytosol] + H2O [cytosol] <=> Orthophosphate [cytosol] + ADP [cytosol] + 2 H+ [cytosol]
   rate = dummy
   with dummy = 1 time
   KEGG R00086
392. R00756: D-Fructose 6-phosphate [cytosol] + ATP [cytosol] <=> D-Fructose 1,6-bisphosphate [cytosol] + ADP [cytosol]
   rate = dummy
   with dummy = 1 time
   KEGG R00756

This is Pitkanen2014 - Metabolic reconstruction of Encephalitozoon cuniculi using CoReCo (BioModels MODEL1302010030).

Organism: Encephalitozoon cuniculi
Publication: doi:10.1371/journal.pcbi.1003465
Annotated as: GO:0044237

Pitkanen2014 - Metabolic reconstruction of Encephalitozoon cuniculi using CoReCo
This model was reconstructed with the CoReCo method (Comparative ReConstruction of genome-scale metabolic networks) from protein sequence and phylogeny data.
This model is described in the article:
Comparative Genome-Scale Reconstruction of Gapless Metabolic Networks for Present and Ancestral Species
Esa Pitkänen, Paula Jouhten, Jian Hou, Muhammad Fahad Syed, Peter Blomberg, Jana Kludas, Merja Oja, Liisa Holm, Merja Penttilä, Juho Rousu, Mikko Arvas
PLoS Comput Biol. 2014 Feb 6;10(2):e1003465
Abstract:
We introduce a novel computational approach, CoReCo, for comparative metabolic reconstruction and provide genome-scale metabolic network models for 49 important fungal species. Leveraging on the exponential growth in sequenced genome availability, our method reconstructs genome-scale gapless metabolic networks simultaneously for a large number of species by integrating sequence data in a probabilistic framework. High reconstruction accuracy is demonstrated by comparisons to the well-curated Saccharomyces cerevisiae consensus model and large-scale knock-out experiments. Our comparative approach is particularly useful in scenarios where the quality of available sequence data is lacking, and when reconstructing evolutionary distant species. Moreover, the reconstructed networks are fully carbon mapped, allowing their use in 13C flux analysis. We demonstrate the functionality and usability of the reconstructed fungal models with computational steady-state biomass production experiment, as these fungi include some of the most important production organisms in industrial biotechnology. In contrast to many existing reconstruction techniques, only minimal manual effort is required before the reconstructed models are usable in flux balance experiments. CoReCo is available at http://esaskar.github.io/CoReCo/. (part 4 of 5)